Gluconeogenesis in Streptococcus pneumoniae serotype 4 (strain ATCC BAA-334 / TIGR4)

Class: Carbohydrate biosynthesis

Member: Glucose-6-phosphate isomerase, gene pgi (SP_2070), UniProt Q97NG0, EC 5.3.1.9
  alpha-D-glucose 6-phosphate = beta-D-fructose 6-phosphate [RHEA:11816]
  Location: Cytoplasm
  Function: Catalyzes the reversible isomerization of glucose-6-phosphate to fructose-6-phosphate.
  Evidence for the pathway: by sequence model
Member: Triosephosphate isomerase, gene tpiA (SP_1574), UniProt P66942, EC 5.3.1.1
  D-glyceraldehyde 3-phosphate = dihydroxyacetone phosphate [RHEA:18585]
  Location: Cytoplasm
  Function: Involved in the gluconeogenesis. Catalyzes stereospecifically the conversion of dihydroxyacetone phosphate (DHAP) to D-glyceraldehyde-3-phosphate (G3P).
  Evidence for the pathway: by sequence model
